PLA2G4E, phospholipase A2, group IVE (Homo sapiens)

Lipid-related gene in the LIPID MAPS Proteome Database (LMP004570). Gene ID 123745. UniProt Q3MJ16.

Synonyms: -
Map Location: 15q15.1
Similarity: Contains 1 C2 domain.
KEGG pathways: Inflammatory mediator regulation of TRP channels; Oxytocin signaling pathway; Platelet activation; Ras signaling pathway
GO function: phospholipase A2 activity (IEA)
GO process: phospholipid catabolic process (IEA)
GO component: cytoplasm (IEA)
Domains: Acyl transferase/acyl hydrolase/lysophospholipase; C2 domain; Lysophospholipase, catalytic domain